Effect of Salmonella infection in inflammatory bowel disease (IBD) patients
A Potential Role of Salmonella Infection in the Onset of Inflammatory Bowel Diseases. Bárbara M. Schultz, et al. Front Immunol. 2017;8:191. PMC5329042, F2

Effect of Salmonella infection in inflammatory bowel disease (IBD) patients. In genetically susceptible to IBD patients, many parameters are disrupted. (A) Paneth cells have an impaired secretion of antimicrobial peptides showing a decrease in the amounts of α-defensins, as well as increased amounts of REGIIIγ, which is associated with impaired protection against pathogens. (B) Plasma cells have a polarized antibodies’ secretion to the production of IgG antibodies targeting the individual’s own microbiota. Beside this, the proportions of commensal microorganisms present are unbalanced related to a healthy host. Due to this imbalance, there is a decrease production of short-chain fatty acid (SCFA), which generates an increase in inflammation. Taken together, these effects generate an environment more vulnerable to further infection. Furthermore, (C) S. Typhimurium recruits neutrophils to the lumen, which generates ROS, producing tetrathionate in the intestinal lumen; this compound is used by Salmonella as electron acceptor, which gives advantage to S. Typhimurium over the microbiota. (D) Salmonella infection is produced by the entry through DCs interspersed in the epithelial barrier or M cells that recognize it through glycoprotein-2, accessing to the Peyer’s patches. (E) Salmonella can also get into the epithelial cells forming membrane ruffling or through disruptions of tight junctions caused by itself and in this case especially in inflamed epithelium of IBD patients. (F) In the basolateral side, Salmonella can be recognized by TLR5 stimulating an increased production of NF-κβ, which correlates with an enhanced recruitment of neutrophils, finally once within the epithelial cells, Salmonella blocks the autophagosome pathway avoiding its own degradation.
